NRF1 (nuclear respiratory factor 1)
Signalling relations curated in SPIKE. Organism: Homo sapiens.

- Upstream: AKT1 activates (+) NRF1 by phosphorylation [Piantadosi 2006, PMID 16230352]
- Downstream: NRF1 activates (+) EIF2S1 by transcription regulation [Piantadosi 2006, PMID 16230352]
- Downstream: NRF1 activates (+) TFAM by transcription regulation [Piantadosi 2006, PMID 16230352]
- Downstream: NRF1 activates (+) EIF2S2 by transcription regulation [Piantadosi 2006, PMID 16230352]
- Interacts with: CTBP2 (IP) [PMID 16713569]